MNXR147186: N-acetyllactosamine synthase

Reaction: UDP (MNXM1102128) + H(+) (MNXM1) + N-acetyllactosamine (MNXM729847) = UDP-alpha-D-galactose (MNXM1104754) + aldehydo-N-acetyl-D-glucosamine (MNXM728393)
Mass and charge balanced.
EC numbers: 2.4.1.90 (N-acetyllactosamine synthase)

The same reaction in each source database:
- SABIO-RK 8527: N-Acetyl-D-glucosamine + UDP-D-galactose = UDP + N-Acetyllactosamine
